Pathway: heme O biosynthesis
Organism: Microcystis aeruginosa (strain NIES-843 / IAM M-2473)

Class: Porphyrin-containing compound metabolism

Sub-pathway: heme O from protoheme
Step 1 of 1: Protoheme IX farnesyltransferase, gene ctaB (MAE_22910), UniProt B0JGA8, EC 2.5.1.141
  heme b + (2E,6E)-farnesyl diphosphate + H2O = Fe(II)-heme o + diphosphate [RHEA:28070]
  Location: Cell inner membrane; Multi-pass membrane protein
  Evidence for the pathway: by sequence model
